CERK
Type: protein
Organism: Homo sapiens
Identifier: Q8TCT0
Protein name: Ceramide kinase

Targets:
1. CERK up-regulates the quantity of ceramide 1-phosphate(2-) (small molecule) by chemical modification. PMID 34202192
2. CERK down-regulates the quantity of ceramide (small molecule) by chemical modification. PMID 34202192